Glycated Hemoglobin
Mus musculus, Comparative Toxicogenomics Database, MeSH D006442

Effects on cell and tissue processes:
- [Arsenic affects hemoglobin metabolic process] which results in increased abundance of Glycated Hemoglobin (PMID 37759824)
- Metformin inhibits the reaction [[[sodium arsenate results in increased abundance of Arsenic] which affects hemoglobin metabolic process] which results in increased abundance of Glycated Hemoglobin], in Blood (PMID 37759824)
- Resveratrol inhibits the reaction [[[sodium arsenate results in increased abundance of Arsenic] which affects hemoglobin metabolic process] which results in increased abundance of Glycated Hemoglobin], in Blood (PMID 37759824)
